DSC2 (SGD:S000005434)
GO-CAM causal activity model. Organism: Saccharomyces cerevisiae S288C.

Annotated activities:
- DSC2 has no recorded molecular function [no data found: GO_REF:0000015]
- DSC2 acts causally upstream of or within EGAD pathway [mutant phenotype: PMID 31368600]
Other statements:
- DSC2 (located in endoplasmic reticulum) [high throughput direct assay: PMID 26928762]
- DSC2 (part of Dsc E3 ubiquitin ligase complex) [direct assay: PMID 22681890]